Signalling family: Cort signalling
Organism: Mus musculus
Source: CellChatDB v2

Ligand -> receptor pairs (+ joins subunits):
Cort (made or released through Cyp11b2+Cyp11b1) -> Nr3c1 (non-protein signaling; PMID 28116713)
Cort (made or released through Cyp11b2+Cyp11b1) -> Nr3c2 (non-protein signaling; PMID 28116713)

Ligand-side genes: Cyp11b1; Cyp11b2 (Cytochrome P450 11B2, mitochondrial)
Receptor genes: Nr3c1 (Glucocorticoid receptor); Nr3c2 (Mineralocorticoid receptor)